Target: ZNF395
Organism: Homo sapiens
Identifier: Q9H8N7
Protein name: Zinc finger protein 395

Regulation collected from pathway and interaction resources:
Signalling regulators without a cited paper, each acts on ZNF395: CHEK1 [HPRD, PhosphoSite, iPTMnet]
AR (Androgen receptor) regulates transcription of ZNF395 [HTRIdb; PMID 20610535]
HIF1A (Hypoxia-inducible factor 1-alpha) regulates transcription of ZNF395 [HTRIdb; PMID 19828020]
hsa-miR-525-3p targets the mRNA of ZNF395 [miRTarBase; PMID 24599008]
Phosphorylation at Ser447 by CHEK1 [HPRD, PhosphoSite]

Intercellular roles and location: intracellular